Reaction: Enzyme-Glutathionylspermidine complex + glutathione = Enzyme-Glutathione-Glutathionylspermidine complex
Not balanced or not checked.

The same reaction in each source database:
- SABIO-RK: Reduced glutathione + Enzyme-Glutathionylspermidine complex = Enzyme-Glutathione-Glutathionylspermidine complex

Names: trypanothione synthase
EC numbers: 6.3.1.9 (trypanothione synthase)
Source identifiers: SABIO-RK 14045
MetaNetX MNXR132573
